thyroxine glucuronide
Rattus norvegicus, Comparative Toxicogenomics Database, MeSH C054785

Interactions in context:
- ABCC2 affects the abundance of thyroxine glucuronide (PMID 19211616)

Effects on cell and tissue processes:
- [Dexamethasone affects thyroid hormone metabolic process] which results in increased secretion of thyroxine glucuronide, in Hepatocytes, Cells, Cultured (PMID 39909212)
- [Phenobarbital affects thyroid hormone metabolic process] which results in increased secretion of thyroxine glucuronide, in Hepatocytes, Cells, Cultured (PMID 39909212)
